a menaquinone + hydrogen sulfide + sulfite + 2 H(+) = a menaquinol + thiosulfate
Rhea reaction RHEA:50892

Left side:
- a menaquinone: POLYMER:9537; formula C11H8O2(C5H8)n, charge (0)(0)n; polymer of CHEBI:16374
- hydrogen sulfide [hydrosulfide]: CHEBI:29919; formula HS, charge -1; SMILES [SH-]
- sulfite: CHEBI:17359; formula O3S, charge -2; SMILES O=S([O-])[O-]
- 2 x H(+) [hydron]: CHEBI:15378; formula H, charge 1; SMILES [H+]
Right side:
- a menaquinol: POLYMER:9539; formula C11H10O2(C5H8)n, charge (0)(0)n; polymer of CHEBI:18151
- thiosulfate [trioxidosulfanidosulfate(1−)]: CHEBI:33542; formula HO3S2, charge -1; SMILES O=S(=O)([O-])S
Status: approved, chemically balanced.
Cross-references: MetaCyc RXN-18001
Specific form of: a quinone + hydrogen sulfide + sulfite + 2 H(+) = thiosulfate + a quinol (RHEA:50736)

Literature: PMID:22081391
